Fscb (MGI:MGI:3646964)
GO-CAM causal activity model. Organism: Mus musculus.

Annotated activities:
- Fscb has calcium ion binding [PMID 17855365]
- Fscb has protein binding; input Cabyr; occurs in testis [PMID 17855365]
Other statements:
- Fscb (located in sperm fibrous sheath (part of sperm)) [PMID 17855365]
- Fscb (located in sperm principal piece (part of sperm)) [PMID 17855365]